D-erythroascorbate biosynthesis in Yarrowia lipolytica (strain CLIB 122 / E 150) (Yeast) (Candida lipolytica)

Class: Cofactor biosynthesis

Sub-pathway: dehydro-D-arabinono-1,4-lactone from D-arabinose
Step 2 of 2: D-arabinono-1,4-lactone oxidase, gene ALO1 (YALI0A21263g), UniProt Q6CG88, EC 1.1.3.37
  D-arabinono-1,4-lactone + O2 = dehydro-D-arabinono-1,4-lactone + H2O2 + H(+) [RHEA:23756]
  Cofactors: FAD
  Location: Mitochondrion membrane
